# Vaborbactam (USAN/INN)
KEGG drug D10998

## Properties
- Formula: C12H16BNO5S
- Exact mass: 297.0842
- Mol weight: 297.14

## Efficacy
- Antibacterial, Cell wall biosynthesis inhibitor, beta-Lactamase inhibitor

## Targets
- beta-lactamases

## Class
- Antibacterial
- DG01479  beta-Lactamase inhibitor

## Classification
- Drug groups > Antibacterial > DG01479  beta-Lactamase inhibitor
- Antimicrobials > Antibacterials > Cell wall biosynthesis inhibitor, beta-lactam > beta-Lactamase inhibitor
- Antimicrobials abbreviations > Antibacterials > Cell wall biosynthesis inhibitor, beta-lactam > Beta-lactamase inhibitor

## Comment
- Product (mixture): D11015<US>

## Cross-references
- CAS: 1360457-46-0
- PubChem: 342581837
- PDB-CCD: 4D6[PDBj]
